# LHFPL6
Organism: Homo sapiens
Identifier: Q9Y693
Protein name: LHFPL tetraspan subfamily member 6 protein

Regulation collected from pathway and interaction resources:
- AR (Androgen receptor) regulates transcription of LHFPL6 [HTRIdb; PMID 20610535]
- GLI1 (Transcription activator GLI1) induces transcription of LHFPL6 [TFactS; PMID 19095649]

Intercellular roles and location: plasma membrane transmembrane, transmembrane